Relations of Homo sapiens HS3ST2 in Comparative Toxicogenomics Database, through Pathway Commons
Pathway Commons computed the links between genes from records about chemicals. Many just mean that two genes share a chemical or a treatment in the cited papers.

HS3ST2 has its expression controlled by TGFB1 [PMID 30165855].
HS3ST2 is affected by 17beta-estradiol [PMID 30165855]; 2,2',4,4'-Tetrabromodiphenyl ether [PMID 23146750]; 5-aza-2'-deoxycytidine [PMID 27901495]; Arsenic [PMID 32525701]; CGP 52608 [PMID 28238834]; Copper [PMID 24690739]; N-methyl-4-phenylpyridinium [PMID 24810058]; Resveratrol [PMID 23557933]; all-trans-retinoic acid [PMID 23724009]; benzo[a]pyrene [PMID 27901495]; bisphenol A [PMID 31601247]; cadmium atom [PMID 29741670]; crocidolite asbestos [PMID 25351596]; disulfiram [PMID 24690739]; ethylparaben [PMID 37690743]; folic acid [PMID 28752528]; fonofos [PMID 22847954]; lead(0) [PMID 28903495]; methylisothiazolinone [PMID 31629900]; parathion [PMID 22847954]; silicon dioxide [PMID 23806026, 25351596]; sodium arsenite [PMID 28589171]; sodium dodecyl sulfate [PMID 31734321]; terbufos [PMID 22847954]; trichostatin A [PMID 24935251].
HS3ST2 is affected by valproic acid [PMID 24896083, 24935251].
HS3ST2 is in a complex with RORA.